Protein complexes predicted from mass spectrometry experiments, hu.MAP 3.0, confidence level 1 of 6 (1 is the highest)
Organism: Homo sapiens
Each line gives the genes, then the name.

IFI27L1, C9orf78 -> Complex 00680.1
SNAP29, STX1A, PPFIBP2 -> Complex 00681.1
JUP, NCCRP1 -> Complex 00682.1
MYH8, MYH13 -> Complex 00683.1
SKA3, SKA1 -> Complex 00684.1
MAP2K1, KSR2 -> Complex 00685.1
CCIN, NUDCD3, KLHL20, KLHL27 -> Complex 00686.1
GCK, HK3 -> Complex 00687.1
KIF23, SHCBP1, RACGAP1, CD2AP -> Complex 00688.1
OR6C70, APOL1, KLK10, PGLYRP1, DYSF, APOC1, CFI, PTPRC, SCGB1A1, NCF2, CAMP, PADI2 -> Complex 00689.1
COCH, VIT -> Complex 00690.1
PHLPP1, TSPAN7, DGKQ, HAVCR2 -> Complex 00691.1
MBL2, PDIA5, MYDGF, CNPY2 -> Complex 00692.1
PIGR, ZG16B, MUC5B, BPIFA1, DMBT1 -> Complex 00693.1
ATG12, TECPR1, ATG16L2, RAB33B, ATG5 -> Complex 00694.1
TMEM187, CCDC134 -> Complex 00695.1
SATB1, NHLRC1, TRIM47, SATB2 -> Complex 00696.1
CNP, IFI35, NMI, TIGAR -> Complex 00697.1
ADAMTS2, GLG1 -> Complex 00698.1
FAM171A2, EFNB1, PLEKHN1 -> Complex 00699.1
SFT2D2, XCL1, SPOPL -> Complex 00700.1
ASPNAT, TRPV3 -> Complex 00701.1
NMT1, AIFM3 -> Complex 00702.1
RAD17, CHTF8, RFC4, RFC2, RFC5, RFC3, SKIC3, SAMD1, CHTF18, ATAD5, CDC6, DSCC1 -> Complex 00703.1
GMDS, PAGE4, TNKS, TNKS2 -> Complex 00704.1
ERI3, ARHGAP22 -> Complex 00705.1
MRPL20, MRPL9, MRPL17 -> Complex 00706.1
SEC24D, SEC24C, SEC23A, SEC23B -> Complex 00707.1
PIP4K2A, PIP4K2B -> Complex 00708.1
CKB, ASB9, TREM1 -> Complex 00709.1
SH2B2, IRF6, TJP3, PRPS2, ELF2, ACSS2 -> Complex 00710.1
ZNF7, ZNF629 -> Complex 00711.1
SLC25A51, PCOLCE2 -> Complex 00712.1
RPS19, SP110 -> Complex 00713.1
NCBP1, PABPC1L, APOBEC3F, MKRN2, PAIP1, MKRN1 -> Complex 00714.1
ATG13, ULK1, ULK2, RB1CC1, ATG101 -> Complex 00715.1
PPP2R5B, KNDC1 -> Complex 00716.1
RHOD, C1orf198 -> Complex 00717.1
PGAP3, DERL1 -> Complex 00718.1
MPI, SCRN1, LACTB2 -> Complex 00719.1
